Riboflavin biosynthesis in Brucella abortus biovar 1 (strain 9-941)

Class: Cofactor biosynthesis

Sub-pathway: riboflavin from 2-hydroxy-3-oxobutyl phosphate and 5-amino-6-(D-ribitylamino)uracil
Step 1 of 2: 6,7-dimethyl-8-ribityllumazine synthase 1, gene ribH1 (BruAb1_0785), UniProt Q57DY1, EC 2.5.1.78
  (2S)-2-hydroxy-3-oxobutyl phosphate + 5-amino-6-(D-ribitylamino)uracil = 6,7-dimethyl-8-(1-D-ribityl)lumazine + phosphate + 2 H2O + H(+) [RHEA:26152]
  Evidence for the pathway: by sequence model
Step 1 of 2: 6,7-dimethyl-8-ribityllumazine synthase 2, gene ribH2 (BruAb2_0535), UniProt P61711, EC 2.5.1.78
  (2S)-2-hydroxy-3-oxobutyl phosphate + 5-amino-6-(D-ribitylamino)uracil = 6,7-dimethyl-8-(1-D-ribityl)lumazine + phosphate + 2 H2O + H(+) [RHEA:26152]
  Location: Cytoplasm
  Function: Catalyzes the formation of 6,7-dimethyl-8-ribityllumazine by condensation of 5-amino-6-(D-ribitylamino)uracil with 3,4-dihydroxy-2-butanone 4-phosphate. This is the penultimate step in the biosynthesis of riboflavin. Displays low catalytic activity in comparison with the isozyme RibH1. Is a highly immunogenic protein. Activates dendritic cells (DCs) in vitro, increasing the levels of costimulatory molecules and the secretion of pro-inflammatory cytokines, and recruits DCs, B cells and CD8+ T cells in vivo, both effects in a TLR4-dependent manner. Induces the cross presentation of covalently attached peptides and generates a strong and long-lasting humoral immune response without adjuvants; TLR4 signaling is necessary for the induction of the cytotoxic response but not for antigen cross presentation. Elicits a TLR4-mediated protective response against B16 melanoma in mice, slowing tumor growth and prolonging mice survival.
  Evidence for the pathway: by sequence model
